Compound: Kawain
KEGG compound C09947
Also called: Kavain

Properties
Formula: C14H14O3
Exact mass: 230.0943
Mol weight: 230.26

Classification
Phytochemical compounds > Polyketides > Pyrones > alpha-Pyrones

Comment
Same as: D08096

Cross-references
CAS: 500-64-1
PubChem: 12133
ChEBI: 6117
KNApSAcK: C00003000
NIKKAJI: J6.191C
